Valine
Danio rerio, Comparative Toxicogenomics Database, MeSH D014633

Effects on cell and tissue processes:
- [bisphenol B affects amino acid metabolic process] which affects the abundance of Valine, in Tissues (PMID 36152365)
- [prothioconazole affects regulation of cellular amino acid metabolic process] which results in decreased abundance of Valine, in Embryo, Nonmammalian (PMID 31574395)
- [prothioconazole affects regulation of lipid metabolic process] which results in decreased abundance of Valine, in Embryo, Nonmammalian (PMID 31574395)
